MNXR177274: peptide methionine sulfoxide reductase

Reaction: L-methionine residue (MNXM1928) + Ox-Thioredoxin (MNXM729080) + H2O (WATER) = H(+) (MNXM1) + L-methionine S-oxide residue (MNXM59487) + Red-Thioredoxin (MNXM741336)
Mass and charge balanced.
EC numbers: 1.8.4.11 (peptide-methionine (S)-S-oxide reductase)

The same reaction in each source database:
- ModelSEED rxn25060 (peptide methionine sulfoxide reductase; MsrA; RXN-8668.c; methionine S-oxide reductase (S-form oxidizing); methionine S-oxide reductase (ambiguous); methionine sulfoxide reductase (ambiguous); methionine sulfoxide reductase A; methionine sulphoxide reductase A; peptide-L-methionine:thioredoxin-disulfide S-oxidoreductase [L-methionine (S)-S-oxide-forming]; peptide-methionine (S)-S-oxide reductase): H2O + Ox-Thioredoxin + Protein-L-methionine = Protein-L-Methionine-S-Oxides + Red-Thioredoxin
- ModelSEED rxn38463 (RXN-8668.d; MsrA; methionine S-oxide reductase (S-form oxidizing); methionine S-oxide reductase (ambiguous); methionine sulfoxide reductase (ambiguous); methionine sulfoxide reductase A; methionine sulphoxide reductase A; peptide methionine sulfoxide reductase; peptide-L-methionine:thioredoxin-disulfide S-oxidoreductase [L-methionine (S)-S-oxide-forming]; peptide-methionine (S)-S-oxide reductase): H2O + Ox-Thioredoxin + Protein-L-methionine = Protein-L-Methionine-S-Oxides + Red-Thioredoxin
